Set: BREAKFIELD_PREDICTED_ATH-MIR161.2
Species: Arabidopsis thaliana
Database: PlantGSEA
Description: Predicted targets of ath-miR161.2 according to Breakfield et al., Genome Research 2011.
Collection: other

Genes (22):
- AT1G06580 (Pentatricopeptide repeat (PPR) superfamily protein)
- AT1G62590 (pentatricopeptide (PPR) repeat-containing protein)
- AT1G62910 (Pentatricopeptide repeat (PPR) superfamily protein)
- AT1G63070 (pentatricopeptide (PPR) repeat-containing protein)
- AT1G63080 (Pentatricopeptide repeat (PPR) superfamily protein)
- AT1G63130 (Tetratricopeptide repeat (TPR)-like superfamily protein)
- AT1G63150 (Tetratricopeptide repeat (TPR)-like superfamily protein)
- AT1G63230 (Tetratricopeptide repeat (TPR)-like superfamily protein)
- AT1G63330 (Pentatricopeptide repeat (PPR) superfamily protein)
- AT1G63400 (Pentatricopeptide repeat (PPR) superfamily protein)
- AT1G63630 (Tetratricopeptide repeat (TPR)-like superfamily protein)
- AT1G64580 (Pentatricopeptide repeat (PPR) superfamily protein)
- AT3G16710 (Pentatricopeptide repeat (PPR) superfamily protein)
- AT4G26800 (Pentatricopeptide repeat (PPR) superfamily protein)
- AT5G16640 (Pentatricopeptide repeat (PPR) superfamily protein)
- AT5G41170 (Pentatricopeptide repeat (PPR-like) superfamily protein)
- AT5G55840 (PPR superfamily protein)
- AT5G65560 (Pentatricopeptide repeat (PPR) superfamily protein)
- EMB2654 (Tetratricopeptide repeat (TPR)-like superfamily protein)
- RPF2 (rna processing factor 2)
- RPF3 (Tetratricopeptide repeat (TPR)-like superfamily protein)
- TOPII (topoisomerase II)
